MNXR174754: monosaccharide-transporting ATPase

Reaction: alpha-L-sorbopyranose (MNXM1364097) [side 1] + H(+) (MNXM1) [side 1] + ADP (MNXM40333) [side 1] + phosphate (MNXM9) [side 1] = alpha-L-sorbopyranose (MNXM1364097) [side 2] + ATP (MNXM3) [side 1] + H2O (WATER) [side 1]
Mass and charge balanced. Transport between compartments.
EC numbers: 3.6.3.17 (Transferred entry: 7.5.2.8)

The same reaction in each source database:
- ModelSEED rxn18432 (monosaccharide-transporting ATPase; 3.6.3.17-RXN.ce.metaexp.CPD-9569_CPD-9569; ATP phosphohydrolase (monosaccharide-importing)): H2O [inside] + ATP [inside] + L-Sorbose [outside] = ADP [inside] + Phosphate [inside] + H+ [inside] + L-Sorbose [inside]
- VMH SRB_Labc: Water [cytosol] + ATP [cytosol] + L-Sorbose [extracellular] => h [cytosol] + ADP [cytosol] + hydrogenphosphate [cytosol] + L-Sorbose [cytosol]
- VMH SRB_Labcpp: Water [cytosol] + ATP [cytosol] + L-Sorbose [periplasm] => h [cytosol] + ADP [cytosol] + hydrogenphosphate [cytosol] + L-Sorbose [cytosol]
